CDIP1
Organism: Homo sapiens
Identifier: Q9H305
Protein name: Cell death-inducing p53-target protein 1

Regulation collected from pathway and interaction resources:
- Signalling regulators without a cited paper, each activates CDIP1: PTH [Wang]
- hsa-miR-21 targets the mRNA of CDIP1 [miRTarBase; PMID 33391474]
- Binding partners, no direction known: DESI1 [HuRI, IntAct; PMID 32296183]

Intercellular roles and location: intracellular, transmembrane